1-deoxy-D-xylulose 5-phosphate biosynthesis in Paenarthrobacter aurescens (strain TC1)

Class: Metabolic intermediate biosynthesis

Sub-pathway: 1-deoxy-D-xylulose 5-phosphate from D-glyceraldehyde 3-phosphate and pyruvate
Step 1 of 1: 1-deoxy-D-xylulose-5-phosphate synthase, gene dxs (AAur_1790), UniProt A1R5N7, EC 2.2.1.7
  D-glyceraldehyde 3-phosphate + pyruvate + H(+) = 1-deoxy-D-xylulose 5-phosphate + CO2 [RHEA:12605]
  Cofactors: Mg(2+), thiamine diphosphate
  Evidence for the pathway: by sequence model
